Angiopoietin receptor Tie2-mediated signaling
Signed pathway graph from NCI-PID. Organism: Homo sapiens.

- L-arginine activates or gives rise to (+) NADP; NO; L-citrulline
- NADPH activates or gives rise to (+) NADP; NO; L-citrulline
- O2 activates or gives rise to (+) NADP; NO; L-citrulline
- NO promotes (+) vasculogenesis (process)
- ETS1 activates transcription of (+) ANGPT1; ANGPT2
- F2 represses transcription of (-) ANGPT1; ANGPT2
- Phosphatidylcholine activates or gives rise to (+) Choline; Phosphatidic acid
- response to hypoxia activates transcription of (+) ANGPT1; ANGPT2
- Ang1-4 represses transcription of (-) ANGPT2
- Angiotensin II/AT1 activates transcription of (+) ANGPT2
- ELF1 activates transcription of (+) Tie2
- ERK1-2 activates or gives rise to (+) ERK1-2-active
- FGF2 activates transcription of (+) ANGPT2
- Rac/GDP activates or gives rise to (+) PAK1
- TNF activates transcription of (+) ANGPT1
- beta2-estradiol represses transcription of (-) ANGPT1
- Tie2/Ang1 is a complex of ANGPT1, Tie2
- Tie2/Ang1 activates or gives rise to (+) Tie2/Ang1; FES; MAPK8; PLD2; MMP2; PI3K; PLG; MAPK14; BMX
- Tie2/Ang1 activates transcription of (+) NERF2
- Tie2/Ang1/GRB7 is a complex of GRB7, Tie2/Ang1
- Tie2/Ang1/ABIN2 is a complex of ABIN2, Tie2/Ang1
- Tie2/Ang1/ABIN2 activates or gives rise to (+) NF kappa B/RelA
- NERF2 activates transcription of (+) Tie2
- Tie2/SHP2 is a complex of blood circulation, SHP2, Tie2
- Tie2/Ang1/Shc is a complex of SHC1, Tie2/Ang1
- Tie2/Ang1/Shc activates or gives rise to (+) PI3K
- Tie2/Ang1/Shc promotes (+) chemokinesis (process)
- Tie2/Ang1/GRB14 is a complex of GRB14, Tie2/Ang1
- Tie2/Ang1/alpha5/beta1 Integrin is a complex of Fibronectin, alpha5/beta1 Integrin, Tie2/Ang1
- Tie2/Ang1/alpha5/beta1 Integrin promotes (+) cell migration (process)
- PLD2 activates or gives rise to (+) ERK1-2-active; Phosphatidic acid
- PLD2 promotes (+) MAPKKK cascade (process)
- ERK1-2-active activates or gives rise to (+) ELK1
- ERK1-2-active promotes (+) cell proliferation (process)
- Tie2/Ang1/GRB2 is a complex of GRB2, Tie2/Ang1
- RasGAP/Dok-R is a complex of Tie2/Ang1, RASA1, DOK2
- Crk/Dok-R is a complex of Tie2/Ang1, CRK, DOK2
- NCK1/Dok-R is a complex of Tie2/Ang1, NCK1, DOK2
- Tie2/Ang2 is a complex of ANGPT2, Tie2
- Tie2/Ang2 activates or gives rise to (+) MAPK14; FYN; PI3K; FES
- Tie2/Ang2 activates transcription of (+) CDKN1A
- FES activates or gives rise to (+) PI3K
- PI3K activates or gives rise to (+) PAK1; RPS6KB1; FAK; AKT1
- AKT1 activates or gives rise to (+) FOXO1; eNOS
- AKT1 promotes (+) negative regulation of caspase activity (process)
- eNOS activates or gives rise to (+) L-citrulline
- FOXO1 activates transcription of (+) ANGPT2
- FAK activates or gives rise to (+) PXN
- FAK promotes (+) focal adhesion formation (process)
- PXN promotes (+) focal adhesion formation (process)
- RPS6KB1 promotes (+) cell proliferation (process)
- PAK1 promotes (+) chemokinesis (process)
- NCK1/PAK1/Dok-R is a complex of PAK1, ROS, PAK1, NCK1/Dok-R
- NCK1/PAK1/Dok-R promotes (+) cell migration (process)
- FYN promotes (+) tube development (process)
- STAT5A (dimer) is a complex of Tie2/Ang2, STAT5
- STAT5A (dimer) activates transcription of (+) CDKN1A
- CDKN1A promotes (+) negative regulation of cell cycle (process)

Genes (36): AKT1, ANGPT1, ANGPT2, BMX, CDKN1A, CRK, DOK2, ELF1, ELK1, ETS1, F2, FES, FGF2, FOXO1, FYN, GRB14, GRB2, GRB7, MAPK14, MAPK8, MMP2, NCK1, NOS3, PAK1, PLD2, PLG, PTK2, PTPN11, PXN, RASA1, RPS6KB1, SHC1, STAT5A, TEK, TNF, TNIP2